Ortholog: interleukin 1 receptor antagonist
KEGG ortholog K05481
Symbol: IL1RN, IL1F3

Pathways:
  Cytokine-cytokine receptor interaction (map04060)

Diseases:
  Graft-versus-host disease (H00084)
  Chronic recurrent multifocal osteomyelitis (H01117)
  Interleukin 1 receptor antagonist deficiency (H01275)
  Microvascular complications of diabetes (H02559)

Functional classification:
  KEGG Orthology (KO) > Brite Hierarchies > Protein families: signaling and cellular processes > Exosome
  KEGG Orthology (KO) > Brite Hierarchies > Protein families: signaling and cellular processes > Cytokines and neuropeptides
  Exosome > Exosomal proteins > Exosomal proteins of other body fluids (saliva and urine)
  Cytokines and neuropeptides > Cytokines > Interleukins

Genes in model organisms:
  Homo sapiens (human): IL1RN
  Mus musculus (house mouse): Il1rn
  Rattus norvegicus (rat): Il1rn

References:
  Carter DB et al. Purification, cloning, expression and biological characterization of an interleukin-1 receptor antagonist protein. Nature 344:633-8 (1990) PMID:2139180
